Ilk (MGI:MGI:1195267)
GO-CAM causal activity model. Organism: Mus musculus.
Michele Magrane (UniProt) challenged the annotation to the GO term "protein serine/threonine kinase activity" [GO:0004674] on 2024_07_24 with this comment: "Recent evidence shows that ILK does not have protein kinase activity and is likely to act as a scaffold protein. See PMID:20005845 & PMID:21524996 which show lack of kinase activity as well as PMID:30367047 which describes a non-catalytic role for ILK and a recent review, PMID:35089438." From the review she listed, it seems that the actual function of ILK is still uncertain, so I deleted the kinase activity annotation without replacing it.

Annotated activities:
- Ilk acts causally upstream of or within myelination in peripheral nervous system (occurs in sciatic nerve) [PMID 19349584]
- Ilk acts causally upstream of or within phosphatidylinositol 3-kinase/protein kinase B signal transduction (occurs in sciatic nerve) [PMID 19349584]
- Ilk acts causally upstream of or within negative regulation of neural precursor cell proliferation (occurs in dentate gyrus) [PMID 24719101]
- Ilk acts causally upstream of or within fibroblast migration [PMID 23658024]
- Ilk acts causally upstream of or within integrin-mediated signaling pathway [PMID 9366252]
- Ilk acts causally upstream of or within nerve development (results in development of sciatic nerve) [PMID 19349584]
- Ilk acts causally upstream of or within peptidyl-serine phosphorylation (occurs in sciatic nerve) [PMID 19349584]
- Ilk acts causally upstream of or within establishment or maintenance of epithelial cell apical/basal polarity [PMID 12670870]
- Ilk acts causally upstream of or within branching involved in ureteric bud morphogenesis [PMID 15831470]
- Ilk acts causally upstream of or within positive regulation of cell population proliferation [PMID 12835312]
- Ilk acts causally upstream of or within negative regulation of neural precursor cell proliferation (occurs in brain subventricular zone) [PMID 24719101]
- Ilk acts causally upstream of or within cell projection organization (occurs in sciatic nerve; occurs in myelinating Schwann cell) [PMID 19349584]
- Ilk acts causally upstream of or within Schwann cell development (occurs in sciatic nerve; results in development of myelinating Schwann cell) [PMID 19349584]
- Ilk has protein binding; input Parva [PMID 12432066]
- Ilk has protein binding; input Lims1 [PMID 12432066]
- Ilk has protein binding; input Pxn [PMID 14699151]
- Ilk has protein binding; input Tmsb4x [PMID 15565145]
Other statements:
- Ilk (located in focal adhesion (part of fibroblast)) [PMID 23658024]
- Ilk (located in focal adhesion (part of outflow tract)) [PMID 15565145]
- Ilk (located in focal adhesion) [PMID 12432066]